NAD(+) biosynthesis in Staphylococcus aureus (strain JH1)

Class: Cofactor biosynthesis

Sub-pathway: deamido-NAD(+) from nicotinate D-ribonucleotide
Step 1 of 1: Probable nicotinate-nucleotide adenylyltransferase, gene nadD (SaurJH1_1686), UniProt A6U266, EC 2.7.7.18
  nicotinate beta-D-ribonucleotide + ATP + H(+) = deamido-NAD(+) + diphosphate [RHEA:22860]
  Function: Catalyzes the reversible adenylation of nicotinate mononucleotide (NaMN) to nicotinic acid adenine dinucleotide (NaAD).
  Evidence for the pathway: by sequence model

Sub-pathway: NAD(+) from deamido-NAD(+) (ammonia route)
Step 1 of 1: NH(3)-dependent NAD(+) synthetase, gene nadE (SaurJH1_2002), UniProt A6U318, EC 6.3.1.5
  deamido-NAD(+) + NH4(+) + ATP = AMP + diphosphate + NAD(+) + H(+) [RHEA:21188]
  Function: Catalyzes the ATP-dependent amidation of deamido-NAD to form NAD. Uses ammonia as a nitrogen source.
  Evidence for the pathway: by sequence model
